LIG1 (Homo sapiens): relations recorded in PhosphoSitePlus

LIG1 has its phosphorylation controlled by CDK1 [PMID 12851383, 15302935, 16964243, 17081983, 18234856, 18452278 and 49 more]; CDK2 [PMID 12851383, 15302935, 16964243, 17081983, 18187866, 18220336 and 52 more]; CHEK1 [PMID 12851383, 15302935, 16964243, 17081983, 18234856, 18452278 and 49 more]; CSNK2A1 [PMID 10523317, 12851383, 15302935, 16964243, 17081983, 18452278 and 47 more].